Reaction: 2-Dehydropantoate + Tetrahydrofolyl-[Glu](7) <-> H2O + alpha-Ketovaline + 5,10-Methylenetetrahydrofolyl-[Glu](7) (SABIO-RK)

Escherichia coli: 3-methyl-2-oxobutanoate hydroxymethyltransferase (EC 2.1.2.11), panB (P31057). Source: Ketopantoate hydroxymethyltransferase. II. Physical, catalytic, and regulatory properties (PMID 6463).
  - 2-Dehydropantoate + Tetrahydrofolyl-[Glu](7) => alpha-Ketovaline + 5,10-Methylenetetrahydrofolyl-[Glu](7) + H2O; rate law Hill Cooperativity; pH 6.8, 37 °C; Km(Tetrahydrofolyl-[Glu](7)) 0.00029 M, concentration(2-Dehydropantoate) 0.007 M, Vmax 0.0001117 mol s^-1 g^-1, S_half(Tetrahydrofolyl-[Glu](7)) 0.0002 M